L-histidine degradation into L-glutamate in Vibrio campbellii (strain ATCC BAA-1116)

Class: Amino-acid degradation

Sub-pathway: N-formimidoyl-L-glutamate from L-histidine
Step 2 of 3: Urocanate hydratase, gene hutU (VIBHAR_02073), UniProt A7MVK1, EC 4.2.1.49
  4-imidazolone-5-propanoate = trans-urocanate + H2O [RHEA:13101]
  Cofactors: NAD(+)
  Location: Cytoplasm
  Function: Catalyzes the conversion of urocanate to 4-imidazolone-5-propionate.
  Evidence for the pathway: by sequence model
Step 3 of 3: Imidazolonepropionase, gene hutI (VIBHAR_02075), UniProt A7MVK3, EC 3.5.2.7
  4-imidazolone-5-propanoate + H2O = N-formimidoyl-L-glutamate [RHEA:23660]
  Cofactors: Zn(2+), Fe(3+)
  Location: Cytoplasm
  Function: Catalyzes the hydrolytic cleavage of the carbon-nitrogen bond in imidazolone-5-propanoate to yield N-formimidoyl-L-glutamate. It is the third step in the universal histidine degradation pathway.
  Evidence for the pathway: by sequence model
